Pathway: AMP biosynthesis via salvage pathway
Organism: Nitrobacter winogradskyi (strain ATCC 25391 / DSM 10237 / CIP 104748 / NCIMB 11846 / Nb-255)

Class: Purine metabolism

Sub-pathway: AMP from ADP
Step 1 of 1: Adenylate kinase, gene adk (Nwi_1385), UniProt Q3SSU5, EC 2.7.4.3
  AMP + ATP = 2 ADP [RHEA:12973]
  Location: Cytoplasm
  Evidence for the pathway: by sequence model

Sub-pathway: AMP from adenine
Step 1 of 1: Adenine phosphoribosyltransferase, gene apt (Nwi_2613), UniProt Q3SPC5, EC 2.4.2.7
  AMP + diphosphate = 5-phospho-alpha-D-ribose 1-diphosphate + adenine [RHEA:16609]
  Location: Cytoplasm
  Function: Catalyzes a salvage reaction resulting in the formation of AMP, that is energically less costly than de novo synthesis.
  Evidence for the pathway: by sequence model
